Organism: Shewanella baltica (strain OS195)

Sub-pathway: 5-aminolevulinate from L-glutamyl-tRNA(Glu)
Step 1 of 2: Glutamyl-tRNA reductase, gene hemA (Sbal195_3738), UniProt A9L2D5, EC 1.2.1.70
  (S)-4-amino-5-oxopentanoate + tRNA(Glu) + NADP(+) = L-glutamyl-tRNA(Glu) + NADPH + H(+) [RHEA:12344]
  Function: Catalyzes the NADPH-dependent reduction of glutamyl-tRNA(Glu) to glutamate 1-semialdehyde (GSA).
  Evidence for the pathway: by sequence model
Step 2 of 2: Glutamate-1-semialdehyde 2,1-aminomutase, gene hemL (Sbal195_1237), UniProt A9L5J5, EC 5.4.3.8
  (S)-4-amino-5-oxopentanoate = 5-aminolevulinate [RHEA:14265]
  Cofactors: pyridoxal 5'-phosphate
  Location: Cytoplasm
  Evidence for the pathway: by sequence model

Sub-pathway: coproporphyrinogen-III from 5-aminolevulinate
Step 2 of 4: Porphobilinogen deaminase, gene hemC (Sbal195_4094), UniProt A9L5G0, EC 2.5.1.61
  4 porphobilinogen + H2O = hydroxymethylbilane + 4 NH4(+) [RHEA:13185]
  Cofactors: dipyrromethane
  Function: Tetrapolymerization of the monopyrrole PBG into the hydroxymethylbilane pre-uroporphyrinogen in several discrete steps.
  Evidence for the pathway: by sequence model
Step 4 of 4: Uroporphyrinogen decarboxylase, gene hemE (Sbal195_4042), UniProt A9L5A8, EC 4.1.1.37
  uroporphyrinogen III + 4 H(+) = coproporphyrinogen III + 4 CO2 [RHEA:19865]
  Location: Cytoplasm
  Evidence for the pathway: by sequence model

Pathway: protoporphyrin-IX biosynthesis (porphyrin-containing compound metabolism) in Shewanella baltica (strain OS195).
